Proposed mechanism
Bench-stable azidodifluoromethyl imidazolium reagents unlock the synthetic potential of carbonimidic difluorides. Zhen Wang, et al. Nat Commun. 2025;16(NA). PMC12748862, F5

Mechanistic proposal involving an SET pathway for the chlorodifluoromethylamination reaction
